MNXR172113: reaction in the MetaNetX namespace

Reaction: Phe-Arg-methylcoumarine amide + H2O = coumarin 120 + L-Phe-L-Arg
Not balanced or not checked.
EC numbers: 3.4.11

The same reaction in each source database:
- SABIO-RK 14217: H2O + Phe-Arg-methylcoumarine amide = NH2Mec + Phe-Arg
